pathway: Pentose and glucuronate interconversions

ModelSEED model template for archaea, version 6. Each reaction is followed by the functional roles that bring it into a model.

H2O + NADP + 2,5-Dioxopentanoate => NADPH + 2-Oxoglutarate + 2 H+ (rxn00196; conditional)
  requires: 2-ketoglutaric semialdehyde dehydrogenase (EC 1.2.1.26) OR Ketoglutarate semialdehyde dehydrogenase (EC 1.2.1.26) OR 2,5-dioxovalerate dehydrogenase (EC 1.2.1.26)
H2O + 2 NAD + UDP-glucose <=> 2 NADH + 3 H+ + UDPglucuronate (rxn00211; conditional)
  requires: UDP-glucose dehydrogenase (EC 1.1.1.22) OR UDP-glucose dehydrogenase in teichuronic acid synthesis TuaD (EC 1.1.1.22) OR UDP-glucose 6-dehydrogenase (EC 1.1.1.22) OR UDP-glucose dehydrogenase in hyaluronic acid synthesis (EC 1.1.1.22)
UTP + 1-Phospho-alpha-D-glucuronate => PPi + UDPglucuronate (rxn01005; conditional)
UTP + Glucose-1-phosphate => PPi + UDP-glucose (rxn00213; conditional)
  requires: UTP--glucose-1-phosphate uridylyltransferase (EC 2.7.7.9)
NADP + Xylitol <=> NADPH + H+ + Xylose (rxn01043; conditional)
NAD + Xylose <=> NADH + H+ + D-Xylonolactone (rxn01041; conditional)
  requires: D-xylose 1-dehydrogenase (EC 1.1.1.175)
H2O + D-Xylonolactone => H+ + D-Xylonate (rxn01751; conditional)
  requires: Xylonolactonase (EC 3.1.1.68)
D-Xylonate => H2O + 2-Dehydro-3-deoxy-D-xylonate (rxn01753; conditional)
  requires: Xylonate dehydratase (EC 4.2.1.82)
2-Dehydro-3-deoxy-D-xylonate <=> Pyruvate + Glycolaldehyde (rxn01306; conditional)
L-Xylulose 1-phosphate <=> Glycerone-phosphate + Glycolaldehyde (rxn01308; conditional)
NADP + Gulonate <=> NADPH + H+ + Glucuronate (rxn01079; conditional)
ATP + Glucuronate => ADP + H+ + 1-Phospho-alpha-D-glucuronate (rxn01076; conditional)
NAD + Ribitol 5-phosphate <=> NADH + 2 H+ + D-Ribulose5-phosphate (rxn01112; conditional)
D-Ribulose5-phosphate <=> D-Xylulose5-phosphate (rxn01116; conditional)
  requires: Ribulose-phosphate 3-epimerase (EC 5.1.3.1)
ATP + D-Lyxulose => ADP + H+ + D-Xylulose5-phosphate (rxn01199; conditional)
  requires: Xylulose kinase (EC 2.7.1.17)
L-ribulose-5-phosphate <=> D-Xylulose5-phosphate (rxn04082; conditional)
  requires: L-ribulose-5-phosphate 4-epimerase (EC 5.1.3.4)
NADP + Ribitol 5-phosphate <=> NADPH + 2 H+ + D-Ribulose5-phosphate (rxn01113; conditional)
ATP + D-Ribulose => ADP + H+ + D-Ribulose5-phosphate (rxn01114; conditional)
  requires: Ribulokinase (EC 2.7.1.16) OR D-ribulokinase (EC 2.7.1.47)
D-Altronate => H2O + 2-keto-3-deoxygluconate (rxn01122; conditional)
  requires: altronate dehydratase (EC 4.2.1.7)
NAD + 2-keto-3-deoxygluconate <=> NADH + H+ + 2,5-Diketo-3-deoxy-D-gluconate (rxn01124; conditional)
  requires: 2-dehydro-3-deoxy-D-gluconate 5-dehydrogenase (EC 1.1.1.127)
5-Dehydro-4-deoxy-D-glucuronate <=> 2,5-Diketo-3-deoxy-D-gluconate (rxn03043; conditional)
  requires: 4-deoxy-L-threo-5-hexosulose-uronate ketol-isomerase (EC 5.3.1.17)
NAD + L-Lyxitol <=> NADH + H+ + L-Arabinose (rxn01290; conditional)
L-Arabinose <=> L-Ribulose (rxn01292; conditional)
  requires: L-arabinose isomerase (EC 5.3.1.4)
ATP + L-Ribulose => ADP + H+ + L-ribulose-5-phosphate (rxn01763; conditional)
  requires: Ribulokinase (EC 2.7.1.16)
L-ribulose-5-phosphate <=> L-Xylulose 5-phosphate (rxn02321; conditional)
  requires: L-ribulose-5-phosphate 3-epimerase UlaE (EC 5.1.3.22) (L-ascorbate utilization protein E) OR L-ribulose-5-phosphate 3-epimerase UlaE (EC 5.1.3.22) OR L-xylulose 5-phosphate 3-epimerase (EC 5.1.3.-) OR L-xylulose 5-phosphate 3-epimerase (EC 5.1.3.-) homolog
ATP + L-Lyxulose => ADP + H+ + L-Xylulose 5-phosphate (rxn01389; conditional)
  requires: L-xylulose/3-keto-L-gulonate kinase (EC 2.7.1.-)
NADP + L-Lyxitol <=> NADPH + H+ + L-Arabinose (rxn01291; conditional)
  requires: oxidoreductase of aldo/keto reductase family, subgroup 1
2 Cytochrome c3+ + Ribitol <=> 2 H+ + 2 Cytochrome c2+ + D-Ribulose (rxn01382; conditional)
NAD + Ribitol <=> NADH + H+ + D-Ribulose (rxn01383; conditional)
  requires: Ribitol 2-dehydrogenase (EC 1.1.1.56)
NAD + D-Lyxitol <=> NADH + H+ + D-Ribulose (rxn04932; conditional)
NADP + D-Lyxitol <=> NADPH + H+ + D-Ribulose (rxn04942; conditional)
NAD + Xylitol <=> NADH + H+ + D-Lyxulose (rxn01385; conditional)
  requires: Xylitol dehydrogenase (EC 1.1.1.9)
D-Lyxulose <=> D-Lyxose (rxn01386; conditional)
NAD + L-Lyxitol <=> NADH + H+ + L-Lyxulose (rxn01391; conditional)
ATP + L-Lyxulose => ADP + H+ + L-Xylulose 1-phosphate (rxn01390; conditional)
  requires: Rhamnulokinase (EC 2.7.1.5)
NADP + Xylitol <=> NADPH + H+ + L-Lyxulose (rxn01392; conditional)
L-Lyxulose <=> L-Lyxose (rxn01394; conditional)
  requires: L-rhamnose isomerase (EC 5.3.1.14) AND Predicted L-rhamnose isomerase RhaI (EC 5.3.1.14) AND Alternative L-rhamnose isomerase (EC 5.3.1.14)
NAD + L-Lyxitol <=> NADH + H+ + L-Ribulose (rxn01764; conditional)
NAD + D-Mannonate <=> NADH + H+ + D-Fructuronate (rxn01775; conditional)
  requires: D-mannonate oxidoreductase (EC 1.1.1.57)
Glucuronate <=> D-Fructuronate (rxn01080; conditional)
  requires: Uronate isomerase (EC 5.3.1.12)
NAD + D-Altronate <=> NADH + H+ + D-Tagaturonate (rxn01857; conditional)
  requires: Altronate oxidoreductase (EC 1.1.1.58) OR tagaturonate reductase (EC 1.1.1.58)
galacturonate <=> D-Tagaturonate (rxn15293; conditional)
  requires: Uronate isomerase (EC 5.3.1.12)
D-Galacturonate <=> D-Tagaturonate (rxn01457; conditional)
  requires: Uronate isomerase (EC 5.3.1.12)
NAD + Gulonate <=> NADH + H+ + 3-Dehydro-L-gulonate (rxn01913; conditional)
H+ + 3-Dehydro-L-gulonate => CO2 + L-Lyxulose (rxn01393; conditional)
NAD + Xylitol <=> NADH + H+ + L-Lyxulose (rxn04064; conditional)
CTP + Ribitol 5-phosphate => PPi + H+ + CDP-ribitol (rxn02089; conditional)
4-(4-Deoxy-alpha-D-gluc-4-enuronosyl)-D-galacturonate <=> 2 5-Dehydro-4-deoxy-D-glucuronate (rxn03042; conditional)
NAD + D-Lyxitol <=> NADH + H+ + D-Lyxulose (rxn03883; conditional)
  requires: D-arabinitol 4-dehydrogenase (EC 1.1.1.11)
NADP + D-Lyxitol <=> NADPH + H+ + D-Lyxulose (rxn04941; conditional)
Xylose <=> D-Lyxulose (rxn01044; conditional)
  requires: Xylose isomerase (EC 5.3.1.5)
D-Mannonate => H2O + 2-keto-3-deoxygluconate (rxn03885; conditional)
  requires: Mannonate dehydratase (EC 4.2.1.8)
H2O + Digalacturonate <=> 2 D-Galacturonate (rxn05122; conditional)
NADP + L-Galactonate <=> NADPH + H+ + D-Galacturonate (rxn07491; gapfilling)
NADPH + H+ + L-Glycerose <=> NADP + Glycerol (rxn09954; gapfilling)
NADP + Xylose <=> NADPH + H+ + D-Xylonolactone (rxn01042; conditional)
NAD + 3-Dehydro-L-gulonate <=> NADH + H+ + 2,3-Dioxo-L-gulonate (rxn01911; conditional)
  requires: 3-dehydro-L-gulonate 2-dehydrogenase (EC 1.1.1.130)
H2O + 2,3-Dioxo-L-gulonate => CO2 + L-Xylonate (rxn03111; conditional)
NADP + 3-Dehydro-L-gulonate <=> NADPH + H+ + 2,3-Dioxo-L-gulonate (rxn01912; conditional)
  requires: 3-dehydro-L-gulonate 2-dehydrogenase (EC 1.1.1.130)
H2O + 2,3-Dioxo-L-gulonate => CO2 + L-Lyxonate (rxn03274; conditional)
H+ + 3-keto-L-gulonate-6-phosphate => CO2 + L-Xylulose 5-phosphate (rxn04928; conditional)
  requires: 3-keto-L-gulonate-6-phosphate decarboxylase UlaD (EC 4.1.1.85) (L-ascorbate utilization protein D) OR 3-keto-L-gulonate 6-phosphate decarboxylase homolog OR 3-keto-L-gulonate 6-phosphate decarboxylase OR 3-keto-L-gulonate-6-phosphate decarboxylase UlaD (EC 4.1.1.85)
ATP + 3-Dehydro-L-gulonate => ADP + H+ + 3-keto-L-gulonate-6-phosphate (rxn04930; conditional)
  requires: L-xylulose/3-keto-L-gulonate kinase (EC 2.7.1.-)